tyrosine decarboxylase
KEGG ortholog K01592
Symbol: TYDC
EC: 4.1.1.25

[Reactions catalysed]
  L-Tyrosine <=> Tyramine + CO2 (R00736)
  3,4-Dihydroxy-L-phenylalanine <=> Dopamine + CO2 (R02080)

[Pathways]
  Tyrosine metabolism (map00350)
  Isoquinoline alkaloid biosynthesis (map00950)
  Metabolic pathways (map01100)
  Biosynthesis of secondary metabolites (map01110)

[Functional classification]
  Enzymes > 4. Lyases > 4.1  Carbon-carbon lyases > 4.1.1  Carboxy-lyases > 4.1.1.25  tyrosine decarboxylase

[Genes in model organisms]
  Arabidopsis thaliana (thale cress): TYRDC

[Cross-references]
  GO: 0004837

[References]
  Lehmann T and Pollmann S. Gene expression and characterization of a stress-induced tyrosine decarboxylase from Arabidopsis thaliana. FEBS Lett 583:1895-900 (2009) doi:10.1016/j.febslet.2009.05.017
  Gutensohn M et al. Role of aromatic aldehyde synthase in wounding/herbivory response and flower scent production in different Arabidopsis ecotypes. Plant J 66:591-602 (2011) doi:10.1111/j.1365-313X.2011.04515.x
